MNXR160906: Phospholipase A2 (14:0/18:4(6Z,9Z,12Z,15Z)) (phosphatidylcholine)

Reaction: 1-14:0-2-lysophosphatidylcholine (MNXM1091648) + (6Z,9Z,12Z,15Z)-octadecatetraenoate (MNXM5608) = Phosphatidylcholine(14:0/18:4(6Z,9Z,12Z,15Z)) (MNXM1093710) + H2O (WATER)
Not balanced or not checked.
Compounds:
- 1-14:0-2-lysophosphatidylcholine (MNXM1091648; biggM:1agpc140)
- (6Z,9Z,12Z,15Z)-octadecatetraenoate (MNXM5608; chebi:77222), C18H27O2, charge -1, SMILES CC/C=C\C/C=C\C/C=C\C/C=C\CCCCC(=O)[O-]
- Phosphatidylcholine(14:0/18:4(6Z,9Z,12Z,15Z)) (MNXM1093710; biggM:pc140184n3)
- H2O (WATER; mnx:WATER), H2O, charge 0, SMILES [H]O[H]

The same reaction in each source database:
- BiGG PLA2PC_MYRS_STA_c (Phospholipase A2 (14:0/18:4(6Z,9Z,12Z,15Z)) (phosphatidylcholine)): H+ + Stearidonic acid C18:4, n-3 + 1-14:0-2-lysophosphatidylcholine = H2O H2O + Phosphatidylcholine(14:0/18:4(6Z,9Z,12Z,15Z))
